Organism: Shigella boydii serotype 4 (strain Sb227)

Sub-pathway: L-serine from 3-phospho-D-glycerate
Step 2 of 3: Phosphoserine aminotransferase, gene serC (SBO_2193), UniProt Q31YU4, EC 2.6.1.52
  O-phospho-L-serine + 2-oxoglutarate = 3-phosphooxypyruvate + L-glutamate [RHEA:14329]
  4-(phosphooxy)-L-threonine + 2-oxoglutarate = (R)-3-hydroxy-2-oxo-4-phosphooxybutanoate + L-glutamate [RHEA:16573]
  Cofactors: pyridoxal 5'-phosphate
  Location: Cytoplasm
  Function: Catalyzes the reversible conversion of 3-phosphohydroxypyruvate to phosphoserine and of 3-hydroxy-2-oxo-4-phosphonooxybutanoate to phosphohydroxythreonine.
  Evidence for the pathway: by sequence model

Pathway: L-serine biosynthesis (amino-acid biosynthesis) in Shigella boydii serotype 4 (strain Sb227).
